St8sia5 (MGI:MGI:109243)
GO-CAM causal activity model. Organism: Mus musculus.

Annotated activities:
- St8sia5 has alpha-N-acetylneuraminate alpha-2,8-sialyltransferase activity [direct assay: PMID 8910600]